Regulon: DDB_G0293918 regulon
Species: Dictyostelium discoideum
Database: Gene Ontology annotations (dictyBase)
Regulator gene: hypothetical protein

Targets (4):
- rad50 (Q54CS9), DNA recombination/repair protein: target of regulation of DNA-templated transcription, mutant phenotype, PMID 31550289
- Q557E6: target of regulation of DNA-templated transcription, mutant phenotype, PMID 31550289
- smc6 (Q54I56), AAA ATPase domain-containing protein: target of regulation of DNA-templated transcription, mutant phenotype, PMID 31550289
- mre11 (Q54BN2), 3'-5' exonuclease: target of regulation of DNA-templated transcription, mutant phenotype, PMID 31550289
